hexadecanoyl-[acyl-carrier protein] hydrolase
KEGG reaction R01706

Equation
Hexadecanoyl-[acp] + H2O <=> Acyl-carrier protein + Hexadecanoic acid

Compounds
* H2O (C00001, H2O)
* Acyl-carrier protein (C00229, HSR)
* Hexadecanoic acid (C00249, C16H32O2)
* Hexadecanoyl-[acp] (C05764, C16H31OSR)

Substrate-product pairs
* Hexadecanoic acid / Hexadecanoyl-[acp] (RC00014)
* Acyl-carrier protein / Hexadecanoyl-[acp] (RC00039)

Pathways
* Fatty acid biosynthesis (map00061)
* Metabolic pathways (map01100)
* Fatty acid metabolism (map01212)

Enzymes
* fatty-acid synthase system (EC 2.3.1.85)
* oleoyl-[acyl-carrier-protein] hydrolase (EC 3.1.2.14)

Orthologs
* fatty acid synthase, animal type (FASN, K00665): human FASN
* fatty acyl-ACP thioesterase B (FATB, K10781): Arabidopsis FATB

Comment
* the last step (thioester-hydrolysing) of fatty-acid synthase (ec 2.3.1.85, see R05188, map00061)

Cross-references
* RHEA: 41935
